Vmn2r82 (MGI:MGI:3646522)
GO-CAM causal activity model. Organism: Mus musculus.

Annotated activities:
- Vmn2r82 has G protein-coupled olfactory receptor activity; occurs in vomeronasal sensory neuron [PMID 29465786]
- Vmn2r82 acts causally upstream of or within neuron differentiation (occurs in vomeronasal sensory neuron) [PMID 29465786]